MNXR142192: Formate:ferricytochrome-c-553 oxidoreductase

Reaction: CO2 (MNXM13) + Cytochrome c2 (MNXM731962) = formate (MNXM39) + Cytochrome c3 (MNXM731953)
Not balanced or not checked.
Compounds:
- CO2 (MNXM13; chebi:16526), CO2, charge 0, SMILES O=C=O
- Cytochrome c2 (MNXM731962; seedM:cpd00110), C42H42FeN8O8S2*4, charge -2, SMILES [*]NC(=O)[C@H](CSC(C)C1=C(C)C2=N/C1=C\C1=C(C)C(CCC(=O)[O-])=C3/C=C4\N=C(/C=C5/C(C)=C(C(C)SC[C@H](NC([*])=O)C(=O)N[*])/C(=C/2)N5[Fe]N13)C(C)=C4CCC(=O)[O-])NC([*])=O
- formate (MNXM39; chebi:15740), CHO2, charge -1, SMILES [H]C(=O)[O-]
- Cytochrome c3 (MNXM731953; seedM:cpd00109), C42H42FeN8O8S2*4, charge -1, SMILES [*]NC(=O)[C@H](CSC(C)C1=C(C)C2=N/C1=C\C1=C(C)C(CCC(=O)[O-])=C3/C=C4\N=C(/C=C5/C(C)=C(C(C)SC[C@H](NC([*])=O)C(=O)N[*])/C(=C/2)N5[Fe+]N13)C(C)=C4CCC(=O)[O-])NC([*])=O
EC numbers: 1.2.2.3 (Transferred entry: 1.17.2.3)

The same reaction in each source database:
- ModelSEED rxn06344 (Formate:ferricytochrome-c-553 oxidoreductase; R03215): Formate + Cytochrome c3+ = CO2 + H+ + Cytochrome c2+
